EC 1.14.19 (BRENDA)
MetaCyc pathways: (3E)-4,8-dimethylnona-1,3,7-triene biosynthesis II; (4Z,7Z,10Z,13Z,16Z)-docosa-4,7,10,13,16-pentaenoate biosynthesis II (4-desaturase); (8E,10E)-dodeca-8,10-dienol biosynthesis; 6'-dechloromelleolide F biosynthesis; Amaryllidacea alkaloids biosynthesis; Spodoptera littoralis pheromone biosynthesis; aflatrem biosynthesis; alpha-tomatine biosynthesis; ansamitocin P biosynthesis; arachidonate biosynthesis V (8-detaturase, mammals); aspyridone A biosynthesis; aurofusarin biosynthesis; bisbenzylisoquinoline alkaloid biosynthesis; chaetoglobosin A biosynthesis; colchicine biosynthesis; dechlorogriseofulvin biosynthesis; dehydrophos biosynthesis; diazepinomicin biosynthesis; docosahexaenoate biosynthesis IV (4-desaturase, mammals); epiberberine biosynthesis; geodin biosynthesis; gibberellin biosynthesis IV (Gibberella fujikuroi); glycyrrhetinate biosynthesis; grayanate biosynthesis; griseofulvin biosynthesis; hinokinin biosynthesis; ibotenate and muscimol biosynthesis; icosapentaenoate biosynthesis III (8-desaturase, mammals); leporin B biosynthesis; lolitrem B biosynthesis; lyngbyatoxin biosynthesis; malbrancheamide biosynthesis; nicotine degradation IV; nicotine degradation V; platensimycin biosynthesis; pyrrolnitrin biosynthesis; pyrrolomycin biosynthesis; rifamycin B biosynthesis; roquefortine C biosynthesis; solasodine and soladulcidine biosynthesis; sterculate biosynthesis; tenellin biosynthesis; thalianol and derivatives biosynthesis; trans-4-hydroxy-L-proline degradation II; viridicatumtoxin biosynthesis; yatein biosynthesis II
KEGG pathways: Biosynthesis of secondary metabolites; Isoquinoline alkaloid biosynthesis; alpha-Linolenic acid metabolism